A lipid-related gene of Rattus norvegicus (LIPID MAPS Proteome Database).

EC Number: 1.8.3.5
Summary: a Cl(-) pump subunit; involved in outwardly directed Cl(-) transport [RGD, Feb 2006]
Catalytic Activity: An S-prenyl-L-cysteine + O(2) + H(2)O = a prenal + L-cysteine + H(2)O(2).
Cofactor: Name=FAD; Xref=ChEBI:CHEBI:57692; Evidence= ;
Function: Involved in the degradation of prenylated proteins. Cleaves the thioether bond of prenyl-L-cysteines, such as farnesylcysteine and geranylgeranylcysteine (By similarity)
Similarity: Belongs to the prenylcysteine oxidase family
Subcellular Location: Lysosome .
Tissue Specificity: Expressed mainly in cerebrum
KEGG pathways: Terpenoid backbone biosynthesis
GO function: chloride-transporting ATPase activity (IMP); prenylcysteine oxidase activity (IEA)
GO process: chloride transmembrane transport (IMP); chloride transport (IMP); prenylated protein catabolic process (IEA); prenylcysteine catabolic process (IEA)
GO component: extracellular vesicular exosome (IEA); lysosome (IEA); plasma membrane (IDA); very-low-density lipoprotein particle (IEA)
Domains: Prenylcysteine lyase; Prenylcysteine oxidase

Together, these records describe Pcyox1, prenylcysteine oxidase 1 (Rattus norvegicus).